Regulon: TOS8 regulon (part 1 of 2)
Species: Saccharomyces cerevisiae S288c
Database: YEASTRACT+
Systematic name: YGL096W
Product: Tos8p
Targets: 2464 genes: 314 with DNA binding evidence, 2261 with expression evidence, 111 with both
Sign: positive means that the factor raises the gene's expression

Chip-on-chip (direct evidence; Horak 2002, PMID 12464632). Strain S288c. Condition: YPD medium; mid-log phase. Genes bound (186):
OPY1, POP7, AIM4, ARC40, PBN1, APA1, NPP1, YCR043C, PWP2, YIH1, HMRA1, MPH2, AAD4, HBT1, DLD1, DHH1, VCX1, MSS2, SUB2, USO1, MPS1, GCV1, SND1, SPC19, SPC110,
RPB7, YDR474C, RPL37B, PAU10, YDR543C, YDR544C, YEL075C, PXP1, PRP22, CHO1, GAL83, SMB1, YPT31, YER079W, UBC6, YER121W, GDI1, DDI1, SPT2, RPL22B, YFL012W, WWM1, YFR006W, MIC19, FAB1,
EMC4, MRF1, SNF4, KXD1, ALG13, VIR1, YGR018C, ACB1, KSS1, SRB5, RPL24B, PAU13, ARN1, WSC4, AIM17, RPS20, MSC7, SRB2, VMA22, SSF1, GRE3, SVP26, AIM46, TPM2, PFK26,
YRB2, AGE2, PKP1, YIL014C-A, INP51, SPT10, GZF3, MRPL49, VTC4, RAV1, POL32, PTK2, HAM1, YJR084W, EMC2, MNS1, BAT2, YKL223W, SDH1, YKL091C, YKL070W, FBA1, TOA2, CCE1, UTH1,
YLL065W, ALT1, VPS34, CTS1, RPS30A, COQ11, SEC39, CPR3, GSF2, FOL3, CIN4, TIF34, TRS130, RRP5, RPS10B, DSK2, YMR324C, YRF1-6, YNL338W, YNL337W, YNL324W, RIM21, YNL235C, YNL234W, THO2,
CYB5, PHO23, TPM1, MLF3, GCD10, COX5A, SIW14, ATO2, SMM1, DBP6, PUL4, COS10, PAU6, PEX11, SKM1, INO4, BRX1, DSC2, PRS5, RPB11, HMS1, CUE5, SGT1, SLD7, CRC1,
DCI1, ISU2, YOR248W, HAP5, FIT3, PAU22, FEX2, GAL4, RKM1, YPL197C, BEM4, AIM44, BEM3, CQD1, DIG1, CIP1, YPR002C-A, YME1, YPR027C, GLN1, TKL1, GLD1, LOA1, NOC4, CUR1,
ECM1, YAL037W, YAR066W, RTG3, UGA2, GAL7, POA1, SLM4, IRC8, KAR2, YAR009C

Chip-on-chip (direct evidence; Horak 2002, PMID 12464632). Strain S288c. Genes bound (128):
PEX32, OM14, VHC1, LRE1, TAH1, YDL242W, HO, PAR32, STE7, PCL2, YDL057W, TGL2, GRX3, HXT7, MRP20, JIP4, PLM2, YRF1-1, YEL074W, HEM14, CHZ1, FIR1, AIM9, MIL1, HXT10,
CDC4, YFH7, GCN20, DCV1, CSS2, RCK1, YGL114W, RIM8, UGA1, ORM1, BUD9, VMA21, GPC1, YHL049C, COS8, PXP3, EFM1, RIM101, NCP1, HTD2, YPT35, RGD3, RPN10, YIL177C, MOB1,
YIL102C, GVP36, MNT3, YIL001W, YJL225C, NIT2, BCK1, CCT8, PET191, CBF1, BIR1, NMD5, YJR149W, CUE2, YKL069W, YLL067C, YLL066C, XDJ1, CSC1, YLR460C, PAU4, YLR462W, YML133C, COS3, YML131W,
BET5, RIM11, LDO45, ESC1, PEP5, FCP1, PAU19, COS1, LEM3, MSB3, BNI4, SRV2, NIS1, MSK1, NOP2, COG5, ACC1, PAU20, YOL160W, PSF3, MSB4, YOL107W, THP1, TSR4, SIN3,
WHI2, CKA2, RAS1, LAS17, HER1, MSC6, GDS1, VTS1, FRE5, YRF1-7, TYW1, OXR1, CDC60, TGS1, YPL114W, YPL108W, CAM1, VMA13, TAZ1, ASN1, KRE6, YPR202W, CNE1, YAR068W, SFT2,
ECM33, MTR4, HCA4

Microarray analysis - WT vs TF Deletion (indirect evidence; Reimand 2010, PMID 20385592). Strain BY4741; S288C; R1158. Condition: Standard YPD conditions Dataset ewxtracted from The Longhorn Array Database (LAD). Transcription factor gene deletion. Genes positively regulated (23):
OPY1, GPX2, GET3, SMB1, UBC6, TOS8, RTS3, ARG4, IPI1, CRP1, RPN10, ASF1, NNF1, BAT2, OSH6, TOS4, FKS1, CLN1, PCL1, WTM2, SCP1, SWI1, ATG13

Microarray analysis - WT vs TF Deletion (indirect evidence; Reimand 2010, PMID 20385592). Strain BY4741; S288C; R1158. Condition: Standard YPD conditions Dataset ewxtracted from The Longhorn Array Database (LAD). Transcription factor gene deletion. Genes negatively regulated (31):
STP4, BSC1, MRX16, YDR222W, OLE1, TPO2, YGR139W, NRE1, YKR032W, YLL067C, LOT6, MLH2, YLR297W, YLR374C, YLR428C, MSS1, RCH1, YPK2, GAT2, NDE1, YNL338W, AQR1, ARE2, YNR066C, PFK27,
IZH4, HRK1, FRE5, CIP1, YRO2, NET1

RNA-seq - wt vs TF overexpression (indirect evidence; Cromie 2017, PMID 28673928). Strain F45. Condition: 4 days growth YPD, 30.C. Genes negatively regulated (20):
YBR099C, GEX1, YCR102W-A, YDL221W, YDR401W, YDR544C, YJR157W, YKL102C, GEX2, YLR349W, YMR173W-A, YNL319W, YOL079W, YOL013W-A, YOR325W, YIR018C-A, YMR315W-A, YOR394C-A, YPR108W-A, YHR213W-B

RNA-seq - wt vs TF overexpression (indirect evidence; Cromie 2017, PMID 28673928). Strain F45. Condition: 4 days growth YPD, 30.C. Genes positively regulated (12):
YDR008C, CPP3, YDR193W, YGL165C, YHR214W, SFK1, VPS65, REC102, HXT11, HPF1, UBC11, YAR066W

RNA-seq analysis - TF Over-expression vs WT (indirect evidence; Cromie 2017, PMID 28673928). Strain F45. Condition: Yeast cultures were grown in synthetic (SM) or rich (YP) medium to OD 600 of 1.0. Genes positively regulated (1184):
SEO1, YBR090C, VID24, ALG1, RAD16, LYS2, AGP2, BMT2, MAK5, RTC2, CNS1, SLI15, SSE2, SMY2, UMP1, EHT1, FZO1, FTH1, NGR1, SDS24, PCS60, YBR225W, OM14, SWC5, REI1,
SLM6, EFM2, SAF1, CTP1, PCA1, PHO89, CHA1, MRC1, FYV5, SPB1, LRE1, MGR1, GFD2, RRP7, HBN1, AGP1, KCC4, NFS1, LDB16, CIT2, YCR006C, SAT4, ADY2, PET18, HSP30,
NPP1, FEN2, SNT1, BUD23, RSC6, PWP2, TVS1, BUD31, HCM1, ATG15, RSA4, TUP1, SSB1, HBT1, FMP45, CDC13, TIM22, GDH2, YDL211C, UGA4, CWC2, NHP2, ACK1, TRM8, MGT1,
INH1, YDL177C, PAR32, SFA1, NRP1, CMR1, SAS10, RPC53, NOP14, RGT2, UBP1, PHO2, ASM4, BDF2, COX9, SYO1, TSR1, YDL057W, LHP1, KNH1, STP4, SIT4, PRP11, DBP10, MRX9,
RTK1, GPD1, RPN4, NOP1, MED2, RMD1, SOK1, TRP1, GAL3, SNQ2, PST2, EHD3, ENA2, BAP3, DBF4, CDC34, PST1, MAK21, FMP16, IPT1, TPS2, SED1, RRP8, ILT1, RLI1,
GIS1, BMH2, ARX1, STE5, ALT2, PDS1, TRM1, KGD2, CTH1, ENT5, CPR1, STB3, SUP35, ATC1, UPS3, SND1, REF2, UME6, AHA1, ADR1, GTB1, YDR222W, CRF1, HTB1, HTA1,
ADK1, IVY1, HEM1, RTN1, LYS4, CTA1, HSP78, PEX10, PMP3, SUR2, BFR2, GPI11, HIM1, TIM11, UTP4, PEX3, SWR1, YPS7, ATP22, ESF1, ARH1, ARO10, YRA1, ATO3, SAC7,
RPT3, UTP5, HPT1, DIT1, PDR15, RRP17, HKR1, NPL3, UTP6, TSA2, STP1, SPP41, RMT2, DIG2, PHO8, CWC21, VPS72, PAC11, PUF6, PLM2, PSP1, GMC1, YDR514C, RBA50, HLR1,
QCR7, STL1, PAD1, AVT2, CAN1, GLY1, GTA1, CYC7, RAD23, ANP1, UTR5, HYP2, MTC7, MCM3, SNU13, RIP1, URA3, PXP1, MMS21, NOP16, PMI40, FMP52, NUG1, AFG3, GPA2,
YAT2, CHO1, MIG3, ZRG8, YER034W, EDC2, ARB1, PHM8, KRE29, TPA1, HOM3, FCY2, ICL1, MOT2, ARG56, RNR1, YER079W, UTP7, ILV1, DOT6, AIM11, UBC6, AST2, KAP123, BOI2,
AVT6, YER121W, DSE1, NSA2, LCP5, VFA1, COM2, PMD1, YER137C, DDI1, UBP5, PEA2, SPI1, UBP3, BCK2, RPH1, ADK2, GRX4, PDA1, TUB2, BUD27, GAT1, MDJ1, HSP12, IGD1,
PTR3, QCR6, PHO4, CDC26, SAP155, KGD4, PRE4, FZF1, VRG4, MDM34, CLG1, MIG2, SIP2, DSD1, YGL193C, IME4, COX13, COX4, MPT5, ROK1, SUA5, ARI1, RRT6, FLC3, CWC23,
SOH1, NAB2, PRP43, YGL114W, LSG1, TOS8, PAN2, DBP3, HNM1, AFT1, SDS23, HEM2, PNC1, CGR1, SCW11, PGD1, PIB2, PUF4, PDR1, LEU1, PMA1, UGA1, MTL1, YGR035C, CAX4,
NQM1, TAM41, FMP48, YGR054W, PEF1, ERG25, VHT1, GID10, YGR067C, YGR079W, TOM20, GCD2, PIL1, PDC6, CTT1, NNF2, UTP22, NOP7, CLB6, CLD1, NUP57, MEP1, PPT1, ASN2, UTP8,
SYF2, TPO2, CBF2, ENP2, ECL1, MTR3, NSR1, RTS3, TIF4631, RBG2, CBP4, RNR4, QCR9, HGH1, CRH1, SNG1, ELP2, PCT1, ZPR1, TOS2, DIE2, SPG1, PEX21, PFK1, YAP1802,
MPC3, SDA1, MGA1, RIE1, NOP19, PXR1, YOR1, BIO2, ARN1, EFM1, OCA5, YHL026C, OPI1, DUR3, PRS3, YHL008C, STE20, MRP4, QCR10, LEU5, STP2, ERG11, SOD2, TDA3, ERC1,
YHR033W, BCD1, FSH1, SMF2, GIC1, RRP3, SSF1, RRP4, TRM5, LAM4, LRP1, KSP1, NAM8, RPF1, AHT1, HXT5, GEP4, ANS1, YHR131C, ARO9, DSE2, IMP3, SKG6, KEL1, YAP1801,
DBP8, NMD3, IKI1, PTH1, RIX1, AIM18, AIM46, RPN10, SMN1, SCH9, SKN7, IMA3, CSS1, ATG32, AXL2, TMA108, OM45, VHS2, ASG1, RRT14, KGD1, SHQ1, DPH1, XBP1, SGA1,
BMT5, LYS12, UTP25, ICE2, CAB2, EFM4, YRB2, VHR1, GPP1, MMF1, PCL7, SYG1, MET30, NOT3, BCY1, EMA17, HIS6, FAF1, YIA6, SQT1, YVH1, LYS1, GTT1, YPS6, HXT9,
NUC1, ACO2, PHO90, CDC6, MNN5, MNN11, RBH1, SET2, SNA3, DAS1, RPA34, URA2, GCD14, MTC1, ALB1, YJL118W, PHO86, ASF1, GZF3, UTP10, YJL107C, GSM1, LSB6, SAP185, RNR2,
RRN7, CCT3, SAG1, YJR015W, TES1, URB2, SSC1, TAH11, RAD7, HIT1, YJR056C, RPA12, LIA1, MIR1, BNA2, JJJ3, PXP2, JHD2, ATP2, JEN1, URA1, ACP1, DPH2, EBP2, NNK1,
RPS27A, RSM22, MCR1, SDH1, AVT3, LTV1, SDH3, OCT1, RRN3, ABF1, HAP4, SLD2, CWP1, YJU3, MBR1, MDH1, HOT13, RRP14, DHR2, AAN1, YKL070W, NUP100, DEF1, ASK1, ELM1,
NFU1, IXR1, MAE1, TCD2, PAN3, MAK11, MFI2, SWD2, MRT4, AUR1, ECM9, DBP7, GCN3, UIP5, TRK2, TRM2, TIF1, LAS1, CCP1, GPT2, ECM4, MSA2, RPF2, SRP40, PCK1,
GTT2, HSU1, YLL056C, FRE6, SDH2, GRC3, RIX7, TPO1, ISA1, SSA2, HIF1, SPA2, KNS1, COX19, PUF3, SOF1, DRS1, NOC3, THI73, SSL1, SSK1, RLP24, GAT3, MEU1, POM34,
PSR2, AAT2, FCF2, NRS1, OSW2, SPT8, MNL2, SHM2, REX2, BMT6, RFU1, ALT1, GIS3, IOC2, ICT1, DIP2, ZRT2, NHA1, SLS1, PUT1, GID11, YLR152C, ACS2, YLR162W, SHH4,
UPS2, IDP2, TOS4, EMG1, PEX13, PWP1, PBA1, COQ9, MSS51, HMX1, MSC3, CCC1, UTP13, IFH1, UCC1, THI7, MAP1, ERF2, YEF3, BOP2, MCM5, DBP9, YLR278C, CTS1, ATP14,
YLR297W, ECM38, ACO1, SPH1, EST2, SFH1, CWC24, PEX30, YLR326W, NMA1, JIP3, MID2, SGD1, CIS1, KAP95, ORM2, ILV5, RSC2, YLR358C, STE11, VID22, STP3, FBP1, CSR1, CTF3,
ART10, ATP10, COX8, AFG2, DUS3, SFP1, UTP21, IMD3, ECM30, CAR2, PDP3, YML131W, MSC1, RSC9, PGA3, GTR1, NDI1, NGL3, VAN1, DAT1, UTP14, PRE8, AIM33, ATP18, TDA9,
DUS1, WAR1, SMA2, OGG1, CYB2, RRN11, CAT2, RAD52, YOX1, YML6, YML018C, SPT5, YAP1, GIS4, MIX17, PLB1, ANY1, BUD22, RCH1, IMP2, ARA2, MCM1, IOC4, CSM3, ERB1,
BUB2, UBX4, AVO2, MOT3, PDS5, ISF1, ADH3, YMR084W, YMR085W, VBA1, UTP15, LAF1, ILV2, HFD1, SHH3, ECM16, RRB1, ERG29, GAT2, RIM11, NDE1, LDO45, LDO16, TPP1, MSS11,
EAR1, HOT1, PAI3, SIP18, YMR181C, RGM1, GCV2, SPG5, ROT1, YMR206W, GUA1, DFG5, RNT1, YHM2, GAD1, GTO3, PET111, SAP30, RSN1, TMA23, SCS7, DSK2, CAT8, HAS1, LCB1,
PSE1, NIP1, UPA2, ELP6, ADH6, ERR3, SNO2, SNZ2, AAD14, EMW1, RFA2, SKP2, STB1, KRI1, BXI1, TOS6, PCL1, ORC5, FOL1, RPA49, YTP1, YNL234W, PDR16, POP1, PPN2,
IES2, SSB2, RIO2, PSY2, WHI3, YNL195C, YNL194C, YNL193W, DUG3, YNL190W, UBP10, NPR1, IPI3, RHO5, TDA7, BNI5, YGP1, CUZ1, RPC31, MEP2, AAH1, YNL134C, NAF1, NCS2, MLS1,
DMA2, YNL115C, DBP2, NOP15, LEU4, MET4, AVT4, EOS1, APJ1, IMP4, MLF3, SUN4, YDJ1, POR1, COX5A, IDH1, NCE103, HHT2, HHF2, CRZ1, YNL019C, HEF3, SIS1, LST8, ATO2,
VPS27, URK1, PHO91, YNR014W, TIM23, SOL1, DBP6, TRM112, LYS9, POP2, NOG2, ESF2, DSE4, IMA2, GRE2, SPT20, ARG8, ALR1, MDH2, TRM13, TRM11, SHR5, ZEO1, WSC3, PHM7,
IRA2, BRX1, HST1, RTG1, RIB2, PRS5, MAM3, PSH1, DDR2, SPE2, GAL11, NOP12, YOL036W, MDM38, LAG2, HTZ1, PLB3, RCL1, CSI2, AHC1, STI1, CIN5, WHI2, YNG1, CYT1,
MSA1, SGO1, CDC21, RTS2, BUD21, TGL5, LPX1, TMA46, RKI1, YOR097C, NUP1, CRC1, RAS1, LEU9, AZF1, RIO1, BAG7, IDH2, SFL1, LSC1, PNO1, ATG40, PDR5, PNS1, YRR1,
LCB4, YRM1, MPC54, YOR186W, TUF1, MRM1, DED1, NOC2, SAS5, RPB8, ISU2, MCP1, WTM2, WTM1, ESA1, GCD1, HRK1, FSF1, YTM1, MOD5, RRP36, RRS1, TIM18, YOR302W, CPA1,
NOP58, DGK1, COT1, SNC2, PDR10, ALA1, TEA1, YOR338W, RPA43, YOR342C, CIN1, GDS1, CIR2, VTS1, PDE2, PRE10, MRS6, NDD1, ALD4, GDH1, AMF1, FRE5, FDH1, HSP33, HSP32,
ATP15, DIP5, FUM1, YAH1, ATG41, YAR1, USV1, YPL229W, NEW1, GRE1, FMP40, BMS1, NIP7, TYW1, PGC1, HRR25, TPK2, AFT2, YIG1, CSM4, RSA1, NAB3, GUP2, RTT10, PPQ1,
OYE3, DAP1, PET20, PRM4, NOP53, KES1, MKK2, GIP3, ISU1, ODC1, TBF1, HHO1, NAN1, DBP1, SSE1, NOG1, RLM1, YPL068C, ALD6, PDR12, SUR1, LEE1, OAZ1, NOP4, PMA2,
SVL3, SMA1, RRP12, LSP1, CIT3, PDH1, AIM45, ICL2, HAA1, RPA135, RLF2, SDD4, ATH1, YPR027C, GLN1, TIF5, ATG11, JID1, FCY1, ROX1, TKL1, MDM36, TMH18, FHL1, ISR1,
RPC40, MRD1, THI22, AXL1, YLH47, YPR127W, ANT1, SCD6, NOC4, NCE102, SUE1, MAY24, PIN3, TPO3, KRE6, TIF3, CSA1, DPB2, PZF1, QCR2, ATP6, COX3, GDH3, BDH2, ACS1,
FLC2, PTA1, CLN3, RBG1, FUN19, MAK16, CCR4, FUN30, SSA1, EFB1, RFA1, SEN34, YAT1, RTG3, SFT2, ECM21, MRX3, ROX3, HOI1, CDC27, YBL081W, SSA3, KTI11, YBL071C, SEF1,
PRX1, TOD6, COR1, ECM13, FUI1, URA7, RIB1, YBL029C-A, YBL028C, FUS3, ACH1, PDR3, HTB2, UGA2, HHF1, HHT1, GAL10, FUR4, YPK3, CDS1, RKM3, HMT1, QDR3, ZTA1, FMP23,
YRO2, TRM7, TAT1, YBR071W, RDH54, UBC4, YBR085C-A, POL30, KHA1, SIP4, ARG3, ALY2, IML2, PRY3, NET1, PSF2, UTP18, MPM1, MTR4, UBX6, SDH9, HCA4, YBR221W-A, TYC1, MHF2,
CSH1, LYS20, MIN10, YHR007C-A, RDN5-6, DPI8, YLR156C-A, LYS21, YLR154C-H, YLR154C-G, RRT15, YLR285C-A, DPA10, SNR18, DGR1, YOL038C-A, COA2, YPL119C-A, LSR1, SPO24, SNR24, SNR4, SNR59, YLR159C-A, YDR524W-C,
COX26, RDN5-1, RDT1, MIN7, YCL048W-A, DPM2, MIN9, RDN5-2, RDN5-3

RNA-seq analysis - TF Over-expression vs WT (indirect evidence; Cromie 2017, PMID 28673928). Strain F45. Condition: 4 days of growth on YPD (with 2% glucose plus G418 to maintain plasmid selection) plates at 30 °C. Transcription factor gene overexpression. Genes positively regulated (1184):
SEO1, YBR090C, VID24, ALG1, RAD16, LYS2, AGP2, BMT2, MAK5, RTC2, CNS1, SLI15, SSE2, SMY2, UMP1, EHT1, FZO1, FTH1, NGR1, SDS24, PCS60, YBR225W, OM14, SWC5, REI1,
SLM6, EFM2, SAF1, CTP1, PCA1, PHO89, CHA1, MRC1, FYV5, SPB1, LRE1, MGR1, GFD2, RRP7, HBN1, AGP1, KCC4, NFS1, LDB16, CIT2, YCR006C, SAT4, ADY2, PET18, HSP30,
NPP1, FEN2, SNT1, BUD23, RSC6, PWP2, TVS1, BUD31, HCM1, ATG15, RSA4, TUP1, SSB1, HBT1, FMP45, CDC13, TIM22, GDH2, YDL211C, UGA4, CWC2, NHP2, ACK1, TRM8, MGT1,
INH1, YDL177C, PAR32, SFA1, NRP1, CMR1, SAS10, RPC53, NOP14, RGT2, UBP1, PHO2, ASM4, BDF2, COX9, SYO1, TSR1, YDL057W, LHP1, KNH1, STP4, SIT4, PRP11, DBP10, MRX9,
RTK1, GPD1, RPN4, NOP1, MED2, RMD1, SOK1, TRP1, GAL3, SNQ2, PST2, EHD3, ENA2, BAP3, DBF4, CDC34, PST1, MAK21, FMP16, IPT1, TPS2, SED1, RRP8, ILT1, RLI1,
GIS1, BMH2, ARX1, STE5, ALT2, PDS1, TRM1, KGD2, CTH1, ENT5, CPR1, STB3, SUP35, ATC1, UPS3, SND1, REF2, UME6, AHA1, ADR1, GTB1, YDR222W, CRF1, HTB1, HTA1,
ADK1, IVY1, HEM1, RTN1, LYS4, CTA1, HSP78, PEX10, PMP3, SUR2, BFR2, GPI11, HIM1, TIM11, UTP4, PEX3, SWR1, YPS7, ATP22, ESF1, ARH1, ARO10, YRA1, ATO3, SAC7,
RPT3, UTP5, HPT1, DIT1, PDR15, RRP17, HKR1, NPL3, UTP6, TSA2, STP1, SPP41, RMT2, DIG2, PHO8, CWC21, VPS72, PAC11, PUF6, PLM2, PSP1, GMC1, YDR514C, RBA50, HLR1,
QCR7, STL1, PAD1, AVT2, CAN1, GLY1, GTA1, CYC7, RAD23, ANP1, UTR5, HYP2, MTC7, MCM3, SNU13, RIP1, URA3, PXP1, MMS21, NOP16, PMI40, FMP52, NUG1, AFG3, GPA2,
YAT2, CHO1, MIG3, ZRG8, YER034W, EDC2, ARB1, PHM8, KRE29, TPA1, HOM3, FCY2, ICL1, MOT2, ARG56, RNR1, YER079W, UTP7, ILV1, DOT6, AIM11, UBC6, AST2, KAP123, BOI2,
AVT6, YER121W, DSE1, NSA2, LCP5, VFA1, COM2, PMD1, YER137C, DDI1, UBP5, PEA2, SPI1, UBP3, BCK2, RPH1, ADK2, GRX4, PDA1, TUB2, BUD27, GAT1, MDJ1, HSP12, IGD1,
PTR3, QCR6, PHO4, CDC26, SAP155, KGD4, PRE4, FZF1, VRG4, MDM34, CLG1, MIG2, SIP2, DSD1, YGL193C, IME4, COX13, COX4, MPT5, ROK1, SUA5, ARI1, RRT6, FLC3, CWC23,
SOH1, NAB2, PRP43, YGL114W, LSG1, TOS8, PAN2, DBP3, HNM1, AFT1, SDS23, HEM2, PNC1, CGR1, SCW11, PGD1, PIB2, PUF4, PDR1, LEU1, PMA1, UGA1, MTL1, YGR035C, CAX4,
NQM1, TAM41, FMP48, YGR054W, PEF1, ERG25, VHT1, GID10, YGR067C, YGR079W, TOM20, GCD2, PIL1, PDC6, CTT1, NNF2, UTP22, NOP7, CLB6, CLD1, NUP57, MEP1, PPT1, ASN2, UTP8,
SYF2, TPO2, CBF2, ENP2, ECL1, MTR3, NSR1, RTS3, TIF4631, RBG2, CBP4, RNR4, QCR9, HGH1, CRH1, SNG1, ELP2, PCT1, ZPR1, TOS2, DIE2, SPG1, PEX21, PFK1, YAP1802,
MPC3, SDA1, MGA1, RIE1, NOP19, PXR1, YOR1, BIO2, ARN1, EFM1, OCA5, YHL026C, OPI1, DUR3, PRS3, YHL008C, STE20, MRP4, QCR10, LEU5, STP2, ERG11, SOD2, TDA3, ERC1,
YHR033W, BCD1, FSH1, SMF2, GIC1, RRP3, SSF1, RRP4, TRM5, LAM4, LRP1, KSP1, NAM8, RPF1, AHT1, HXT5, GEP4, ANS1, YHR131C, ARO9, DSE2, IMP3, SKG6, KEL1, YAP1801,
DBP8, NMD3, IKI1, PTH1, RIX1, AIM18, AIM46, RPN10, SMN1, SCH9, SKN7, IMA3, CSS1, ATG32, AXL2, TMA108, OM45, VHS2, ASG1, RRT14, KGD1, SHQ1, DPH1, XBP1, SGA1,
BMT5, LYS12, UTP25, ICE2, CAB2, EFM4, YRB2, VHR1, GPP1, MMF1, PCL7, SYG1, MET30, NOT3, BCY1, EMA17, HIS6, FAF1, YIA6, SQT1, YVH1, LYS1, GTT1, YPS6, HXT9,
NUC1, ACO2, PHO90, CDC6, MNN5, MNN11, RBH1, SET2, SNA3, DAS1, RPA34, URA2, GCD14, MTC1, ALB1, YJL118W, PHO86, ASF1, GZF3, UTP10, YJL107C, GSM1, LSB6, SAP185, RNR2,
RRN7, CCT3, SAG1, YJR015W, TES1, URB2, SSC1, TAH11, RAD7, HIT1, YJR056C, RPA12, LIA1, MIR1, BNA2, JJJ3, PXP2, JHD2, ATP2, JEN1, URA1, ACP1, DPH2, EBP2, NNK1,
RPS27A, RSM22, MCR1, SDH1, AVT3, LTV1, SDH3, OCT1, RRN3, ABF1, HAP4, SLD2, CWP1, YJU3, MBR1, MDH1, HOT13, RRP14, DHR2, AAN1, YKL070W, NUP100, DEF1, ASK1, ELM1,
NFU1, IXR1, MAE1, TCD2, PAN3, MAK11, MFI2, SWD2, MRT4, AUR1, ECM9, DBP7, GCN3, UIP5, TRK2, TRM2, TIF1, LAS1, CCP1, GPT2, ECM4, MSA2, RPF2, SRP40, PCK1,
GTT2, HSU1, YLL056C, FRE6, SDH2, GRC3, RIX7, TPO1, ISA1, SSA2, HIF1, SPA2, KNS1, COX19, PUF3, SOF1, DRS1, NOC3, THI73, SSL1, SSK1, RLP24, GAT3, MEU1, POM34,
PSR2, AAT2, FCF2, NRS1, OSW2, SPT8, MNL2, SHM2, REX2, BMT6, RFU1, ALT1, GIS3, IOC2, ICT1, DIP2, ZRT2, NHA1, SLS1, PUT1, GID11, YLR152C, ACS2, YLR162W, SHH4,
UPS2, IDP2, TOS4, EMG1, PEX13, PWP1, PBA1, COQ9, MSS51, HMX1, MSC3, CCC1, UTP13, IFH1, UCC1, THI7, MAP1, ERF2, YEF3, BOP2, MCM5, DBP9, YLR278C, CTS1, ATP14,
YLR297W, ECM38, ACO1, SPH1, EST2, SFH1, CWC24, PEX30, YLR326W, NMA1, JIP3, MID2, SGD1, CIS1, KAP95, ORM2, ILV5, RSC2, YLR358C, STE11, VID22, STP3, FBP1, CSR1, CTF3,
ART10, ATP10, COX8, AFG2, DUS3, SFP1, UTP21, IMD3, ECM30, CAR2, PDP3, YML131W, MSC1, RSC9, PGA3, GTR1, NDI1, NGL3, VAN1, DAT1, UTP14, PRE8, AIM33, ATP18, TDA9,
DUS1, WAR1, SMA2, OGG1, CYB2, RRN11, CAT2, RAD52, YOX1, YML6, YML018C, SPT5, YAP1, GIS4, MIX17, PLB1, ANY1, BUD22, RCH1, IMP2, ARA2, MCM1, IOC4, CSM3, ERB1,
BUB2, UBX4, AVO2, MOT3, PDS5, ISF1, ADH3, YMR084W, YMR085W, VBA1, UTP15, LAF1, ILV2, HFD1, SHH3, ECM16, RRB1, ERG29, GAT2, RIM11, NDE1, LDO45, LDO16, TPP1, MSS11,
EAR1, HOT1, PAI3, SIP18, YMR181C, RGM1, GCV2, SPG5, ROT1, YMR206W, GUA1, DFG5, RNT1, YHM2, GAD1, GTO3, PET111, SAP30, RSN1, TMA23, SCS7, DSK2, CAT8, HAS1, LCB1,
PSE1, NIP1, UPA2, ELP6, ADH6, ERR3, SNO2, SNZ2, AAD14, EMW1, RFA2, SKP2, STB1, KRI1, BXI1, TOS6, PCL1, ORC5, FOL1, RPA49, YTP1, YNL234W, PDR16, POP1, PPN2,
